(2E)-butenoyl-[ACP] (cpd43273) in ModelSEED biochemistry

Formed in:
- (3R)-hydroxybutanoyl-[ACP] <=> H2O + (2E)-butenoyl-[ACP] (rxn51445)
Consumed in:
- NADPH + H+ + (2E)-butenoyl-[ACP] <=> NADP + Butyryl-ACP (rxn51446)
- NADH + H+ + (2E)-butenoyl-[ACP] <=> NAD + Butyryl-ACP (rxn53779)